MNXR175294: alkylacetylglycerophosphate phosphatase

Reaction: a 1-O-alkyl-2-acetyl-sn-glycerol + phosphate = 1-Alkyl-2-acetyl-sn-glycero-3-phosphates + H2O
Not balanced or not checked.
EC numbers: 3.1.3.59 (alkylacetylglycerophosphatase)

The same reaction in each source database:
- ModelSEED rxn19136 (alkylacetylglycerophosphate phosphatase; 1-alkyl-2-acetyl-sn-glycero-3-phosphate phosphohydrolase; 1-alkyl-2-lyso-sn-glycero-3-P:acetyl-CoA acetyltransferase; ALKYLACETYLGLYCEROPHOSPHATASE-RXN.c; alkylacetylglycerophosphatase): H2O + 1-Alkyl-2-acetyl-sn-glycero-3-phosphates = Phosphate + 1-Alkyl-2-acetyl-sn-glycerol
